Pathway figure: The growth hormone (GH) receptor signaling and target genes in the liver
Paper: The Role of Growth Hormone and Insulin-Like Growth Factor-I in the Liver. Yutaka Takahashi. Int J Mol Sci. 2017 Jul;18(7):1447. PMC5535938, F1
Possible Homo sapiens genes, matched automatically to the figure's text: STAT5B, STAT5A, IGF1, PPARGC1A, JAK2

Caption: The growth hormone (GH) receptor signaling and target genes in the liver. GH binds to the GH receptor and activates the janus kinase 2 (JAK2)-signal transducer and activator of transcription 5 (STAT5) signaling pathway. Several target genes of STAT5, including insulin-like growth factor-I (IGF-I) and peroxisome proliferator-activated receptor γ (PPARγ), play an essential role in the liver. The decrease in GH receptor signaling induces a decrease in IGF-I expression, resulting in the progression of fibrosis. At the same time, an increase in the expression of PPARγ, peroxisome proliferative activated receptor γ, coactivator-1α(PGC1α), cluster of differentiation 36 (CD36), and lipoprotein lipase (LPL), and a decrease in the expression of very low density lipoprotein receptor (VLDLR), cause the impaired lipid metabolism, leading to steatosis. GH, growth hormone; IGF-I, insulin-like growth factor-I.
